Curated chemical-gene interactions, Comparative Toxicogenomics Database
Organism: Homo sapiens

The compound results in decreased activity of protein:
- SULT1A1, SULT1A3, SULT1B1, SULT1E1 (PMID 39855580)

The compound affects the activity of protein:
- TP53 (PMID 35435491)

Compound: 2,3,4,6-tetrachlorophenol (MeSH C031487)
